Model for the components and downstream targets of the cAMP/protein kinase A (PKA) pathway in Cryptococcus neoformans
The cAMP/Protein Kinase A Pathway and Virulence in Cryptococcus neoformans. James W. Kronstad, et al. Mycobiology. 2011 Sep;39(3):143-150. PMC3385117, F2

Model for the components and downstream targets of the cAMP/protein kinase A (PKA) pathway in Cryptococcus neoformans. The upstream components of the proposed pathway are associated with the plasma membrane (horizontal line) and respond to extracellular signals such as glucose and amino acids [, -]. The proteins include the G-protein coupled receptor Gpr4, a Gbeta-like/RACK1 homolog Gib2, a regulator of G-protein signaling Crg2 and the G-protein alpha subunit Gpa1 [, -]. These components influence the activity of adenylyl cyclase (Cac1), as does the Aca1 protein and CO2/HCO3-, to ultimately influence cAMP levels [, , -]. Phosphodiesterases (Pde1/2) can also act to reduce cAMP levels and dampen signaling []. The levels of this second messenger influence the activity of PKA by binding the regulatory subunit (Pkr1) and causing its dissociation from the catalytic subunits (Pka1 and Pka2) [, ]. Processes that are discussed in the text and influenced by the pathway and by Pka1 and Pka2 are shown below the catalytic subunits. Some of these processes are regulated by the transcription factors Rim101 and Nrg1, although direct connections have not been established in all cases [, ]. This situation is reflected by the arrows from Pka1 and by the possibility of other regulatory factors indicated by the protein with a question mark.

Candidate Homo sapiens genes, from OCR of the figure and alias matching: TPK1, NRG1
